EC 6.3.2.3: glutathione synthase (BRENDA) (part 5 of 6)
Reaction: ATP + gamma-L-glutamyl-L-cysteine + glycine = ADP + phosphate + glutathione

Cameron, J.C.; Pakrasi, H.B. Essential role of glutathione in acclimation to environmental and redox perturbations in the cyanobacterium Synechocystis sp. PCC 6803 (2010), Plant Physiol., 154, 1672-1685.
Organisms: Synechocystis sp.
Protein: gshB (P73493)
Function: physiological function (isolation of fully segregated gshB deletion mutants. The mutant strain lacks reduced glutathione but instead accumulates the precursor compound gamma-glutamylcysteine. The deletion strain grows slower than the wild-type strain under favorable conditions and exhibits extremely reduced growth or death when subjected to conditions promoting oxidative stress. After subjecting the strains to multiple environmental and redox perturbations, we found that conditions promoting growth stimulate glutathione biosynthesis. Cellular GSH and gamma-glutamylcysteine content decline following exposure to dark and blue light and during photoheterotrophic growth. A rapid depletion of GSH and gamma-glutamylcysteine is observed in the wild type and the mutant strain, when cells are starved for nitrate or sulfate)

Brown, T.R.; Drummond, M.L.; Barelier, S.; Crutchfield, A.S.; Dinescu, A.; Slavens, K.D.; Cundari, T.R.; Anderson, M.E. Aspartate 458 of human glutathione synthetase is important for cooperativity and active site structure (2011), Biochem. Biophys. Res. Commun., 411, 536-542.
Organisms: Homo sapiens
Protein: GSS (P48637)
Natural substrates and products: ATP + gamma-L-glutamyl-L-cysteine + glycine -> ADP + phosphate + glutathione
Cofactors: ATP
Metals and ions: Mg2+ (required)
KM: 0.1-2 mM for gamma-L-glutamyl-L-cysteine (pH 8.2, 37°C, D458N); 0.25 mM for gamma-L-glutamyl-L-cysteine (pH 8.2, 37°C, D458A); 0.29 mM for gamma-L-glutamyl-L-cysteine (pH 8.2, 37°C, D458R); 0.58 mM for glycine (pH 8.2, 37°C, wild-type enzyme); 1.41 mM for gamma-L-glutamyl-L-cysteine (pH 8.2, 37°C, wild-type enzyme); 3-5 mM for glycine (pH 8.2, 37°C, D458A); 16 mM for glycine (pH 8.2, 37°C, D458N); 51 mM for glycine (pH 8.2, 37°C, D458R)
kcat: 1.17 s-1 for glycine (pH 8.2, 37°C, D458R); 1.17 s-1 for gamma-L-glutamyl-L-cysteine (pH 8.2, 37°C, D458R); 1.6 s-1 for glycine (pH 8.2, 37°C, D458A); 1.6 s-1 for gamma-L-glutamyl-L-cysteine (pH 8.2, 37°C, D458A); 2.31 s-1 for glycine (pH 8.2, 37°C, D458N); 2.31 s-1 for gamma-L-glutamyl-L-cysteine (pH 8.2, 37°C, D458N); 15.68 s-1 for glycine (pH 8.2, 37°C, wild-type enzyme); 15.68 s-1 for gamma-L-glutamyl-L-cysteine (pH 8.2, 37°C, wild-type enzyme)
Function: the active site is composed of three highly conserved catalytic loops, notably the alanine rich A-loop, Asp458 is important for cooperativity and active site structure, it impacts the allostery of the enzyme. Asp458 is important for loop closure and is a critical residue within the enzyme's A-loop. Enzyme structure-function modeling, molecular dynamics, overview
Variants: D458A (site-directed mutagenesis, the mutant shows 10% activity compared to the wild-type enzyme); D458N (site-directed mutagenesis, the mutant shows 15% activity compared to the wild-type enzyme); D458R (site-directed mutagenesis, the mutant shows 7% activity compared to the wild-type enzyme); all Asp458 mutants display a change in cooperativity from negative cooperativity to non-cooperative. All mutants show similar stability as compared to wild-type enzyme, differential scanning calorimetry
pH optimum: 8.2 (assay at)
Temperature optimum: 37 °C (assay at)
Cloning: gene gshB, expression of His-tagged wild-type and mutants

Musgrave, W.B.; Yi, H.; Kline, D.; Cameron, J.C.; Wignes, J.; Dey, S.; Pakrasi, H.B.; Jez, J.M. Probing the origins of glutathione biosynthesis through biochemical analysis of glutamate-cysteine ligase and glutathione synthetase from a model photosynthetic prokaryote (2013), Biochem. J., 450, 63-72.
Organisms: Synechocystis sp.
Protein: gshB (P73493) (gene gshB or slr1238)
Reaction and mechanism: ATP + gamma-L-glutamyl-L-cysteine + glycine = ADP + phosphate + glutathione (random ter-reactant reaction mechanism, overview)
Natural substrates and products: ATP + gamma-L-glutamyl-L-cysteine + glycine -> ADP + phosphate + glutathione
Cofactors: ATP
Metals and ions: Mg2+ (required)
Inhibitors (-): ADP (product inhibition, competitive versus ATP, noncompetitive versus gamma-L-glutamyl-L-cysteine and glycine); glutathione (product inhibition, noncompetitive versus ATP, gamma-L-glutamyl-L-cysteine, and glycine); phosphate (product inhibition, noncompetitive versus ATP, gamma-L-glutamyl-L-cysteine, and glycine)
Ki: 1.12 mM for ADP (pH 7.5, 25°C, versus ATP); 1.41 mM for ADP (pH 7.5, 25°C, versus gamma-L-glutamyl-L-cysteine); 2.19 mM for ADP (pH 7.5, 25°C, versus glycine); 27.3 mM for phosphate (pH 7.5, 25°C, versus gamma-L-glutamyl-L-cysteine); 29.9 mM for phosphate (pH 7.5, 25°C, versus ATP); 38.6 mM for phosphate (pH 7.5, 25°C, versus glycine); 42.8 mM for glutathione (pH 7.5, 25°C, versus gamma-L-glutamyl-L-cysteine); 54 mM for glutathione (pH 7.5, 25°C, versus ATP); 68.2 mM for glutathione (pH 7.5, 25°C, versus glycine)
KM: steady-state kinetics and kinetic mechanism, overview; 0.099 mM for gamma-L-glutamyl-L-cysteine (pH 7.5, 25°C, wild-type enzyme); 0.136 mM for ATP (pH 7.5, 25°C, wild-type enzyme); 0.407 mM for glycine (pH 7.5, 25°C, wild-type enzyme)
kcat: 4.22 s-1 for glycine (pH 7.5, 25°C, wild-type enzyme); 4.62 s-1 for gamma-L-glutamyl-L-cysteine (pH 7.5, 25°C, wild-type enzyme); 5.4 s-1 for ATP (pH 7.5, 25°C, wild-type enzyme)
kcat/KM: 10.36 mM-1 s-1 for glycine (pH 7.5, 25°C, wild-type enzyme); 39.71 mM-1 s-1 for ATP (pH 7.5, 25°C, wild-type enzyme); 46.63 mM-1 s-1 for gamma-L-glutamyl-L-cysteine (pH 7.5, 25°C, wild-type enzyme)
Function: evolution (Synechocystis glutathione synthase shares properties with other prokaryotic enzymes); physiological function (glutathione biosynthesis catalysed by glutamate-cysteine ligase, EC 6.3.2.2, and glutathione synthetase is essential for maintaining redox homoeostasis and protection against oxidative damage in diverse eukaroytes and bacteria)
Subunits: tetramer (4 * 38000, recombinant enzyme, SDS-PAGE)
Molecular weight: 38000 Da (4 * 38000, recombinant enzyme, SDS-PAGE); 150000 Da (recombinant enzyme, gel filtration)
pH optimum: 7.5 (assay at)
Temperature optimum: 25 °C (assay at)
Cloning: gene gshB, expression of His-tagged wild-type enzyme in Escherichia coli strain BL21(DE3)
Purification: recombinant His-tagged wild-type and mutants from Escherichia coli strain BL21(DE3) by nickel affinity chromatography and gel filtration
Names used: GCL; gshB

Merlino, A.; Russo Krauss, I.; Albino, A.; Pica, A.; Vergara, A.; Masullo, M.; De Vendittis, E.; Sica, F. Improving protein crystal quality by the without-oil microbatch method: crystallization and preliminary X-ray diffraction analysis of glutathione synthetase from Pseudoalteromonas haloplanktis (2011), Int. J. Mol. Sci., 12, 6312-6319.
Organisms: Pseudoalteromonas haloplanktis
Protein: gene gshB
Reaction and mechanism: ATP + gamma-L-glutamyl-L-cysteine + glycine = ADP + phosphate + glutathione (the reaction process involves the formation of an acyl phosphate on the cysteinyl moiety in L-gamma-glutamyl-L-cysteine, followed by the attack of the glycine and formation of an enzyme-product complex, which finally dissociates with the release of GSH, ADP and phosphate)
Natural substrates and products: ATP + gamma-L-glutamyl-L-cysteine + glycine -> ADP + phosphate + glutathione
Cofactors: ATP
Metals and ions: Mg2+ (required)
Subunits: x * 36000, recombinant enzyme, SDS-PAGE
Molecular weight: 36000 Da (x * 36000, recombinant enzyme, SDS-PAGE)
Crystal structure: purified recombinant enzyme, 20 mg/ml protein by hanging-drop method, from reservoir solution containing containing 10% w/v PEG 20K, 5% v/v tacsimate and 0.1 M HEPES, pH 7.5, 2-5 days, X-ray diffraction structure determination and analysis at 3.5 A resolution. Better crystals by vapor diffusion experiments to the without-oil microbatch method, method development, mixing of 40 mg/ml protein with an equal volume of solution containing 14% w/v PEG 20000, 0.2 M HEPES pH 7.5, 10% v/v tacsimate, X-ray diffraction structure determination and analysis at 2.34 A resolution, molecular replacement
Cloning: gene gshB, recombinant expression of His-tagged enzyme in Escherichia coli strain BL21(DE3)
Purification: recombinant His-tagged enzyme from Escherichia coli strain BL21(DE3) by nickel affinity chromatography
Names used: gshB

Albino, A.; Marco, S.; Di Maro, A.; Chambery, A.; Masullo, M.; De Vendittis, E. Characterization of a cold-adapted glutathione synthetase from the psychrophile Pseudoalteromonas haloplanktis (2012), Mol. Biosyst., 8, 2405-2414.
Organisms: Pseudoalteromonas haloplanktis, Pseudoalteromonas haloplanktis TAC 125
Protein: gshB (Q3IFA2) (cold-adapted, gene gshB) [Pseudoalteromonas haloplanktis, Pseudoalteromonas haloplanktis TAC 125]
Natural substrates and products: ATP + gamma-L-glutamyl-L-cysteine + glycine -> ADP + phosphate + glutathione [Pseudoalteromonas haloplanktis, Pseudoalteromonas haloplanktis TAC 125]; the enzyme forms a disulfide adduct with 2-mercaptoethanol, when purified in the presence of this reducing agent [Pseudoalteromonas haloplanktis, Pseudoalteromonas haloplanktis TAC 125]
Substrates and products: assay method development based on [gamma32P]ATP hydrolysis coupled to the GSH synthesis, overview [Pseudoalteromonas haloplanktis, Pseudoalteromonas haloplanktis TAC 125]
Cofactors: ATP [Pseudoalteromonas haloplanktis]
Metals and ions: Mg2+ (a divalent cation is absolutely required for the activity, whereas monovalent cations are dispensable. Mg2+ is significantly more effective than Mn2+) [Pseudoalteromonas haloplanktis]; Mn2+ (a divalent cation is absolutely required for the activity, whereas monovalent cations are dispensable. Mg2+ is significantly more effective than Mn2+) [Pseudoalteromonas haloplanktis]
Inhibitors (-): GSSG (the oxidised form of glutathione acts as an irreversible inhibitor of recombinant GshB) [Pseudoalteromonas haloplanktis]
Ki: 10.7 mM for GSSG (pH 7.8, 30°C, recombinant enzyme) [Pseudoalteromonas haloplanktis]
KM: 0.17 mM for ATP (pH 7.8, 10°C, recombinant enzyme, ATPase activity) [Pseudoalteromonas haloplanktis]; 0.18 mM for ATP (pH 7.8, 20°C, recombinant enzyme, ATPase activity) [Pseudoalteromonas haloplanktis]; 0.18 mM for ATP (pH 7.8, 30°C, recombinant enzyme, ATPase activity) [Pseudoalteromonas haloplanktis]; 0.2-1 mM for ATP (pH 7.8, 28°C, recombinant enzyme, ATPase activity) [Pseudoalteromonas haloplanktis]; 0.25 mM for gamma-L-glutamyl-L-cysteine (pH 7.8, 30°C, recombinant enzyme) [Pseudoalteromonas haloplanktis]; 0.26 mM for ATP (pH 7.8, 15°C, recombinant enzyme, ATPase activity) [Pseudoalteromonas haloplanktis]; 0.26 mM for ATP (pH 7.8, 30°C, recombinant enzyme, with gamma-L-glutamyl-L-cysteine and glycine) [Pseudoalteromonas haloplanktis]; 0.28 mM for ATP (pH 7.8, 25°C, recombinant enzyme, ATPase activity) [Pseudoalteromonas haloplanktis]; 0.75 mM for glycine (pH 7.8, 30°C, recombinant enzyme) [Pseudoalteromonas haloplanktis]
kcat: 0.87 s-1 for ATP (pH 7.8, 10°C, recombinant enzyme, ATPase activity) [Pseudoalteromonas haloplanktis]; 1.85 s-1 for ATP (pH 7.8, 15°C, recombinant enzyme, ATPase activity) [Pseudoalteromonas haloplanktis]; 2.42 s-1 for ATP (pH 7.8, 20°C, recombinant enzyme, ATPase activity) [Pseudoalteromonas haloplanktis]; 4.72 s-1 for ATP (pH 7.8, 25°C, recombinant enzyme, ATPase activity) [Pseudoalteromonas haloplanktis]; 4.99 s-1 for ATP (pH 7.8, 28°C, recombinant enzyme, ATPase activity) [Pseudoalteromonas haloplanktis]; 5.32 s-1 for ATP (pH 7.8, 30°C, recombinant enzyme, ATPase activity) [Pseudoalteromonas haloplanktis]
kcat/KM: 5.1 mM-1 s-1 for ATP (pH 7.8, 10°C, recombinant enzyme, ATPase activity) [Pseudoalteromonas haloplanktis]; 7.1 mM-1 s-1 for ATP (pH 7.8, 15°C, recombinant enzyme, ATPase activity) [Pseudoalteromonas haloplanktis]; 13.4 mM-1 s-1 for ATP (pH 7.8, 20°C, recombinant enzyme, ATPase activity) [Pseudoalteromonas haloplanktis]; 16.9 mM-1 s-1 for ATP (pH 7.8, 25°C, recombinant enzyme, ATPase activity) [Pseudoalteromonas haloplanktis]; 23.8 mM-1 s-1 for ATP (pH 7.8, 28°C, recombinant enzyme, ATPase activity) [Pseudoalteromonas haloplanktis]; 29.6 mM-1 s-1 for ATP (pH 7.8, 30°C, recombinant enzyme, ATPase activity) [Pseudoalteromonas haloplanktis]
Subunits: homodimer (2 * 36000, recombinant His-tagged enzyme, SDS-PAGE, 2 * 35888, sequence calculation) [Pseudoalteromonas haloplanktis]
Molecular weight: 35888 Da (2 * 36000, recombinant His-tagged enzyme, SDS-PAGE, 2 * 35888, sequence calculation) [Pseudoalteromonas haloplanktis]; 36000 Da (2 * 36000, recombinant His-tagged enzyme, SDS-PAGE, 2 * 35888, sequence calculation) [Pseudoalteromonas haloplanktis]; 74000 Da (recombinant His-tagged enzyme, gel filtration) [Pseudoalteromonas haloplanktis]
pH optimum: 7.4-8.6 [Pseudoalteromonas haloplanktis]
Temperature optimum: 30 °C [Pseudoalteromonas haloplanktis]
Temperature range: 10-30 °C (the recombinant enzyme displays a great temperature-dependent increase in its activity with an unusually high value of energy of activation of 75kJ/mol for a psychrophilic enzyme) [Pseudoalteromonas haloplanktis]
Thermal stability: 30 °C (purified recombinant enzyme, pH 7.8, 10 min, completely stable) [Pseudoalteromonas haloplanktis]; 50.5 °C (purified recombinant enzyme, pH 7.8, 10 min, 50% inactivation) [Pseudoalteromonas haloplanktis]; 60 °C (purified recombinant enzyme, pH 7.8, 10 min, inactivation) [Pseudoalteromonas haloplanktis]
Cloning: gene gshB, located on chromosome I, expression of His-tagged enzyme in Escherichia coli strain BL21(DE3) [Pseudoalteromonas haloplanktis]
Purification: recombinant His-tagged enzyme from Escherichia coli strain BL21(DE3) by nickel affinity chromatography [Pseudoalteromonas haloplanktis]
Names used: gshB [Pseudoalteromonas haloplanktis]

Dworeck, T.; Zimmermann, M. Site directed mutagenesis of Schizosaccharomyces pombe glutathione synthetase produces an enzyme with homoglutathione synthetase activity (2012), PLoS ONE, 7, e46580.
Organisms: Schizosaccharomyces pombe
Protein: gsa1 (P35669)
Natural substrates and products: ATP + gamma-L-glutamyl-L-cysteine + glycine -> ADP + phosphate + glutathione
Substrates and products: no activity with beta-alanine and L-serine by wild-type glutathione synthetase
Cofactors: ATP
Metals and ions: Mg2+ (required)
Function: evolution (homoglutathione synthetase, EC 6.3.2.23, has evolved from glutathione synthetase by a single gene duplication event); metabolism (A485L/T486P mutant shows a shift the substrate specificity increased affinity of GSH2 for Ser as a substrate, while affinity to Gly is preserved. This provides a new biosynthetic pathway for hydroxymethyl glutathione, which is known to be synthesized from glutathione and Ser in a reaction catalysed by carboxypeptidase Y); structure comparisons and homology structure molecular modelling of the GSH2 wild-type and mutant enzymes, overview
Variants: A485L/T486P (site-directed mutagenesis, the mutant shows 70% reduced activity compared to the wild-type activity, and a shift of substrate specificity with increased affinity of GSH2 for Ser as a substrate, while affinity to Gly is preserved. This provides another biosynthetic pathway for hydroxymethyl glutathione, which is known to be synthesized from glutathione and Ser in a reaction catalysed by carboxypeptidase Y); I471M/C472M/A485L/T486P (site-directed mutagenesis, the mutant shows 38% reduced activity compared to the wild-type activity, and a shift of substrate specificity with 1.2fold increased affinity of GSH2 for beta-Ala and lowered affinity for Gly, which is a characteristic of the enzyme homoglutathione synthetase found in plants, EC 6.3.2.23); I471M/C472V (site-directed mutagenesis, the mutant shows showed much lower affinity towards Gly and 78% reduced activity compared to the wild-type activity, but no other differences)
Subunits: x * 56000, about, recombinant His-tagged wild-type and mutant enzymes, SDS-PAGE; structure comparisons and homology structure molecular modelling of the GSH2 wild-type and mutant enzymes, overview
Molecular weight: 56000 Da (x * 56000, about, recombinant His-tagged wild-type and mutant enzymes, SDS-PAGE)
pH optimum: 8.2 (assay at)
Cloning: sequence comparison, expression of His-tagged wild-type and mutant enzymes in Escherichia coli strain DH5alpha
Purification: recombinant His-tagged wild-type and mutant enzymes from Escherichia coli strain DH5alpha by nickel affinity chromatography, gel filtration, and Cibacron blue 3GA affinity chromatography
Names used: Glutathione synthetase; GSH2

Grabek-Lejko, D.; Kurylenko, O.O.; Sibirny, V.A.; Ubiyvovk, V.M.; Penninckx, M.; Sibirny, A.A. Alcoholic fermentation by wild-type Hansenula polymorpha and Saccharomyces cerevisiae versus recombinant strains with an elevated level of intracellular glutathione (2011), J. Ind. Microbiol. Biotechnol., 38, 1853-1859.
Organisms: Ogataea angusta
Protein: A0A067XH95
Application: synthesis (overexpression of the first gene of GSH biosynthesis, gamma-glutamylcysteine synthetase, or of the central regulatory gene of sulfur metabolism, leads to an elevated pool of intracellular GSH, and the strains additionally accumulate almost twice as much ethanol as the wild-type strain during glucose fermentation. Transformants with a high GSH pool prove more sensitive to exogenous ethanol than the corresponding wild-type strains)
Names used: GSH2

Jiang, Y.; Tao, R.; Shen, Z.; Sun, L.; Zhu, F.; Yang, S. Enzymatic production of glutathione by bifunctional gamma-glutamylcysteine synthetase/glutathione synthetase coupled with in vitro acetate kinase-based ATP generation (2016), Appl. Biochem. Biotechnol., 180, 1446-1455 .
Organisms: Streptococcus agalactiae serogroup V, Streptococcus agalactiae serogroup V ATCC BAA-611 / 2603 V/R, Streptococcus thermophilus, Streptococcus thermophilus SIIM B218
Protein: gshAB (Q8DXM9) [Streptococcus agalactiae serogroup V, Streptococcus agalactiae serogroup V ATCC BAA-611 / 2603 V/R]; D4N891 [Streptococcus thermophilus, Streptococcus thermophilus SIIM B218]
Natural substrates and products: ATP + gamma-L-glutamyl-L-cysteine + glycine -> ADP + phosphate + glutathione [Streptococcus thermophilus, Streptococcus agalactiae serogroup V, Streptococcus agalactiae serogroup V ATCC BAA-611 / 2603 V/R, Streptococcus thermophilus SIIM B218]
Cofactors: ATP [Streptococcus thermophilus, Streptococcus agalactiae serogroup V]
Metals and ions: Mg2+ (required) [Streptococcus thermophilus, Streptococcus agalactiae serogroup V]
Variants: enzymatic production of glutathione by recombinant cell-free bifunctional gamma-glutamylcysteine synthetase/glutathione synthetase (gamma-GCS-GS or GshF) coupled with in vitro acetate kinase-based ATP generation in Escherichia coli strain Rosetta (DE3), method optimization. The recombinant enzyme comprises both the activities of gamma-glutamylcysteine synthetase (gamma-GCS or GSHI, EC 6.3.2.2) and GSH synthetase (GS or GSHII, EC 6.3.2.3). The gshF from Streptomyces thermophilus shows poor expression levels compared to gshF from Streptomyces agalactiae. GSH production resulting from a combination of recombinant Escherichia coli BL21(DE3) expressing gshF from Streptomyces agalactiae with recombinant Escherichia coli BL21(DE3) expressing acetate kinase from Lactobacillus sanfranciscensis is 2.5 times higher than that of gshF from Streptomyces thermophilus [Streptococcus agalactiae serogroup V]; enzymatic production of glutathione by recombinant cell-free bifunctional gamma-glutamylcysteine synthetase/glutathione synthetase (gamma-GCS-GS or GshF) coupled with in vitro acetate kinase-based ATP generation in Escherichia coli strain Rosetta (DE3), method optimization. The recombinant enzyme comprises both the activities of gamma-glutamylcysteine synthetase (gamma-GCS or GSHI, EC 6.3.2.2) and GSH synthetase (GS or GSHII, EC 6.3.2.3). The gshF from Streptomyces thermophilus shows poor expression levels compared to gshF from Streptomyces agalactiae. GSH production resulting from a combination of recombinant Escherichia coli BL21(DE3) expressing gshF from Streptomyces agalactiae with recombinant Escherichia coli BL21(DE3) expressing acetate kinase from Lactobacillus sanfranciscensis is 2.5 times higher than that of gshF from Streptomyces thermophilus with acetate kinase from Escherichia coli [Streptococcus thermophilus]
pH optimum: 6.8 (assay at) [Streptococcus thermophilus, Streptococcus agalactiae serogroup V]
Temperature optimum: 30 °C (assay at) [Streptococcus thermophilus, Streptococcus agalactiae serogroup V]
Cloning: gene gshF, recombinant expression in Escherichia coli strain Rosetta (DE3) coexpressing Escherichia coli acetate kinase (gene ack) [Streptococcus thermophilus]; gene gshF, recombinant expression in Escherichia coli strain Rosetta (DE3), coexpression with acetate kinase (gene ack) from Lactobacillus sanfranciscensis [Streptococcus agalactiae serogroup V]
Names used: GSH synthetase [Streptococcus thermophilus, Streptococcus agalactiae serogroup V]; gshAB [Streptococcus thermophilus, Streptococcus agalactiae serogroup V]; GshF [Streptococcus thermophilus, Streptococcus agalactiae serogroup V]; GSHII [Streptococcus thermophilus, Streptococcus agalactiae serogroup V]; cf. Ec 6.3.2.2 [Streptococcus thermophilus, Streptococcus agalactiae serogroup V]

Yang, J.; Li, W.; Wang, D.; Wu, H.; Li, Z.; Ye, Q. Characterization of bifunctional L-glutathione synthetases from Actinobacillus pleuropneumoniae and Actinobacillus succinogenes for efficient glutathione biosynthesis (2016), Appl. Microbiol. Biotechnol., 100, 6279-6289 .
Organisms: Actinobacillus pleuropneumoniae, Actinobacillus pleuropneumoniae ATCC 55618, Actinobacillus succinogenes, Actinobacillus succinogenes ATCC 55618
Protein: D4N892 [Actinobacillus pleuropneumoniae, Actinobacillus pleuropneumoniae ATCC 55618]; gshAB (A6VQP8) [Actinobacillus succinogenes]
Natural substrates and products: ATP + gamma-L-glutamyl-L-cysteine + glycine -> ADP + phosphate + glutathione [Actinobacillus pleuropneumoniae, Actinobacillus succinogenes, Actinobacillus succinogenes ATCC 55618, Actinobacillus pleuropneumoniae ATCC 55618]
Cofactors: ATP [Actinobacillus pleuropneumoniae, Actinobacillus succinogenes]
Metals and ions: Mg2+ (required) [Actinobacillus pleuropneumoniae, Actinobacillus succinogenes]
KM: kinetics [Actinobacillus pleuropneumoniae, Actinobacillus succinogenes]; 0.299 mM for ATP (pH 8.5, 40°C, recombinant His-tagged enzyme) [Actinobacillus pleuropneumoniae]; 0.356 mM for ATP (pH 8.5, 40°C, recombinant His-tagged enzyme) [Actinobacillus succinogenes]; 1.13 mM for gamma-L-glutamyl-L-cysteine (pH 8.5, 40°C, recombinant His-tagged enzyme) [Actinobacillus pleuropneumoniae]; 1.3 mM for glycine (pH 8.5, 40°C, recombinant His-tagged enzyme) [Actinobacillus pleuropneumoniae]; 1.56 mM for gamma-L-glutamyl-L-cysteine (pH 8.5, 40°C, recombinant His-tagged enzyme) [Actinobacillus succinogenes]; 2.1 mM for glycine (pH 8.5, 40°C, recombinant His-tagged enzyme) [Actinobacillus succinogenes]
Specific activity: GshFAp has a glutathione synthetase catalytic activity with Vmax of 775 U/mg [Actinobacillus pleuropneumoniae]; GshFAp has a high gamma-GCS catalytic activity with Vmax of 1393 U/mg [Actinobacillus succinogenes]
pH optimum: 9 [Actinobacillus pleuropneumoniae, Actinobacillus succinogenes]
Temperature optimum: 40 °C [Actinobacillus pleuropneumoniae, Actinobacillus succinogenes]
Cloning: gene gshF, DNA and amino acid sequence determination and analysis, sequence comparisons and phylogenetic analysis, recombinant expression of His-tagged enzyme in Escherichia coli strain BL21(DE3) [Actinobacillus pleuropneumoniae, Actinobacillus succinogenes]
Purification: recombinant His-tagged enzyme from Escherichia coli strain BL21(DE3) by nickel affinity chromatography [Actinobacillus pleuropneumoniae, Actinobacillus succinogenes]
Names used: Asuc_1947 [Actinobacillus pleuropneumoniae, Actinobacillus succinogenes]; bifunctional L-glutathione synthetase [Actinobacillus pleuropneumoniae, Actinobacillus succinogenes]; gamma-GCS [Actinobacillus pleuropneumoniae]; glutathione biosynthesis bifunctional protein GshAB (UniProt) [Actinobacillus pleuropneumoniae, Actinobacillus succinogenes]; gshAB (gene name, UniProt) [Actinobacillus pleuropneumoniae, Actinobacillus succinogenes]; GshF [Actinobacillus pleuropneumoniae, Actinobacillus succinogenes]; GshFAp [Actinobacillus pleuropneumoniae]; GshFAs [Actinobacillus succinogenes]

Qiu, Z.; Deng, Z.; Tan, H.; Zhou, S.; Cao, L. Engineering the robustness of Saccharomyces cerevisiae by introducing bifunctional glutathione synthase gene (2015), J. Ind. Microbiol. Biotechnol., 42, 537-542 .
Organisms: Streptococcus thermophilus
Protein: D7P1H2
Natural substrates and products: ATP + gamma-L-glutamyl-L-cysteine + glycine -> ADP + phosphate + glutathione
Cofactors: ATP
Metals and ions: Mg2+ (required)
Cloning: gene gshF, recombinant expression in Saccharomyces cerevisiae strains BY4717 and BY-G from plasmid JMB125 leading to increased levels of glutathione
Names used: bifunctional glutathione synthetase; bifunctional GSH synthetase; GCSGS; gshAB (gene name, UniProt); GshF (gene name, UniProt)

Wang, D.; Wang, C.; Wu, H.; Li, Z.; Ye, Q. Glutathione production by recombinant Escherichia coli expressing bifunctional glutathione synthetase (2016), J. Ind. Microbiol. Biotechnol., 43, 45-53 .
Organisms: Streptococcus thermophilus, Streptococcus thermophilus SIIM B218
Protein: D4N891 [Streptococcus thermophilus, Streptococcus thermophilus SIIM B218]
Natural substrates and products: ATP + gamma-L-glutamyl-L-cysteine + glycine -> ADP + phosphate + glutathione [Streptococcus thermophilus, Streptococcus thermophilus SIIM B218]; the bifunctional enzyme GshF exhibits the activities of glutamate-cyseteine ligase, EC 6.3.2.2, and glutathione synthetase, EC 6.3.2.3 [Streptococcus thermophilus, Streptococcus thermophilus SIIM B218]
Cofactors: ATP [Streptococcus thermophilus]
Metals and ions: Mg2+ (required) [Streptococcus thermophilus]
Function: evolution (the enzyme is a member of the ATP-grasp superfamily of enzymes) [Streptococcus thermophilus]; metabolism (the bifunctional enzyme gshF catalyzes both steps of glutathione biosynthesis in Streptococcus thermophilus) [Streptococcus thermophilus]; physiological function (the bifunctional GSH synthetase catalyzes two steps in GSH synthesis, which are usually catalyzed through L-glutamate L-cysteine ligase (gamma-GCS) and L-glutathione synthetase (GS)) [Streptococcus thermophilus]
Variants: a recombinant Escherichia coli strain expressing gshF encoding the bifunctional glutathione synthetase of Streptococcus thermophilus is constructed for efficient GSH production. The cultivation process is optimized by controlling dissolved oxygen, amino acid addition, and glucose feeding. 36.8 mM (11.3 g/l) GSH are formed at a productivity of 2.06 mM/h when the amino acid precursors (75 mM each) are added and glucose is supplied as the sole carbon and energy source. The fed-batch fermentations are performed in a 5-l bioreactor containing 2.5 l medium for fed-batch culture inoculated with 140 ml secondary seed culture. The temperature and pH are controlled at 37°C and 7.0, respectively. The GSH production is extremely limited by the precursors of GSH, and the GSH productivity is only 0.18 mM/h. Method evaluation, overview [Streptococcus thermophilus]
pH optimum: 8.5 (assay at) [Streptococcus thermophilus]
Temperature optimum: 30 °C (assay at) [Streptococcus thermophilus]
Cloning: gene gshF, recombinant expression in Escherichia coli strain JM109 from plasmid pTrc99A [Streptococcus thermophilus]
Names used: bifunctional glutathione synthetase [Streptococcus thermophilus]; bifunctional GSH synthetase [Streptococcus thermophilus]; ghF [Streptococcus thermophilus]; GSH2 [Streptococcus thermophilus]; gshAB (gene name, UniProt) [Streptococcus thermophilus]; GshF [Streptococcus thermophilus]; L-glutathione synthetase [Streptococcus thermophilus]; cf. Ec 6.3.2.2 [Streptococcus thermophilus]

Qiu, Z.; Tan, H.; Zhou, S.; Cao, L. Surface display of a bifunctional glutathione synthetase on Saccharomyces cerevisiae for converting chicken feather hydrolysate into glutathione (2014), Mol. Biotechnol., 56, 726-730 .
Organisms: Streptococcus thermophilus
Protein: D7P1H2
Natural substrates and products: ATP + gamma-L-glutamyl-L-cysteine + glycine -> ADP + phosphate + glutathione
Cofactors: ATP
Metals and ions: Mg2+ (required)
Variants: to convert feather hydrolysates into GSH with high values, the bifunctional glutathione synthetase, that comprises the activities of EC 6.3.2.2 and EC 6.3.2.3, encoded by gcsgs from Streptococcus thermophilus is surface displayed on Saccharomyces cerevisiae strain EBY100, the potential in glutathione (GSH) production from feather hydrolysates is analyzed. The surface-displayed GCSGS can be used to convert feather hydrolysates into GSH. 10 g/l of feather are converted into 321.8 mg/l GSH by the Trichoderma atroviride F6, with feather degrading ability, and surface-displayed GCSGS. Method optimization, overview
pH optimum: 8 (recombinant cell surface-displayed enzyme in Saccharomyces cerevisiae)
Temperature optimum: 30 °C (recombinant cell surface-displayed enzyme in Saccharomyces cerevisiae)
Cloning: gene gcsgs, recombinant functional enzyme expression on the cell surface of Saccharomyces cerevisiae strain EBY100, for cell surface expression, the gcsgs gene is fused with the 3'-end region of the alpha-agglutinin gene and cloned into plasmid YD1-GCSGS, recombinant expression in and secretion from Escherichia coli strain DH5alpha
Names used: bifunctional glutathione synthetase; GCSGS; GSH synthetase

Kong, M.; Wang, F.; Tian, L.; Tang, H.; Zhang, L. Functional identification of glutamate cysteine ligase and glutathione synthetase in the marine yeast Rhodosporidium diobovatum (2017), Naturwissenschaften, 105, doi: 10.1007/s00114-017-1520-2 .
Organisms: Rhodotorula diobovata, Rhodotorula diobovata MCCC 2A00023
Protein: A0A0U3DG08 [Rhodotorula diobovata, Rhodotorula diobovata MCCC 2A00023]
Natural substrates and products: ATP + gamma-L-glutamyl-L-cysteine + glycine -> ADP + phosphate + glutathione [Rhodotorula diobovata, Rhodotorula diobovata MCCC 2A00023]
Cofactors: ATP [Rhodotorula diobovata]
Metals and ions: Mg2+ (required) [Rhodotorula diobovata]
Specific activity: 0.38 µmol/min/mg (pH and temperature not specified in the publication) [Rhodotorula diobovata]; 0.38 µmol/min/mg (simulated calculations, pH and temperature not specified in the publication) [Rhodotorula diobovata]
Function: evolution (Gsh2 belongs to the eu-GS superfamily) [Rhodotorula diobovata]; evolution (the enzyme encoded by GSH2 belongs to the eu-GC superfamily) [Rhodotorula diobovata]; malfunction (a gene disruptant mutant strain without GSH2 gene grows poorly because GSH2 encoes the second step in GSH synthesis, the dipeptide intermediate, gamma-glutamylcysteine, can partially substitute for GSH) [Rhodotorula diobovata]; metabolism (the enzyme catalyzes the second step of ATP-dependent glutathione biosynthesis from L-glutamate and L-cysteine) [Rhodotorula diobovata]; metabolism (the enzyme catalyzes the second step of ATP-dependent glutathione biosynthesis from L-glutamate and L-cysteine. GSH production occurs through two mechanisms: de novo synthesis and GSSG recycling. De novo synthesis occurs in a two-step reaction catalyzed by the two separate enzymes, glutamate cysteine ligase, EC 6.3.2.2, and glutathione synthetase) [Rhodotorula diobovata]; physiological function (the enzyme is important in the biosynthesis of glutathione, the rate of GSH formation is limited by Gsh1 (EC 6.3.2.2), catalyzing the first step of the pathway) [Rhodotorula diobovata]; physiological function (the enzyme is required for biosynthesis of glutathione. Glutathione (GSH) fulfills a variety of metabolic functions, participates in oxidative stress response, and defends against toxic actions of heavy metals and xenobiotics) [Rhodotorula diobovata]
Localisation: the enzyme has no N-terminal sequences that conforms to the physicochemical properties of a signal peptides or a mitochondrial transit peptides [Rhodotorula diobovata]
Source tissue: cell culture (optimal fermentation conditions are 25°C, 2 days, pH 6.0, and aeration level 1 vvm) [Rhodotorula diobovata]
Variants: deletion of genes GSH1 and GSH2 (encoding glutathione synthetase) using the CRISPR-Cas9 nuclease system [Rhodotorula diobovata]; generation of an GSH2 enzyme deletion mutant using the CRISPR-Cas9 nuclease system [Rhodotorula diobovata]
Subunits: x * 56600, about, sequence calculation [Rhodotorula diobovata]; secondary structure analysis, overview [Rhodotorula diobovata]; enzyme secondary structure analysis, the Gsh2 protein has no transmembrane helices [Rhodotorula diobovata]
pI: 5.31 (sequence calculation) [Rhodotorula diobovata]
Cloning: gene GSH1 or GCL, DNA and amino acid sequence determination and analysis, phylogenetic analysis, recombinant expression in Escherichia coli strain BL21(DE3) [Rhodotorula diobovata]; gene GSH2, screening and DNA and amino acid sequence determination and analysis, phylogenetic analysis, recombinant expression in Escherichia coli strain BL21 [Rhodotorula diobovata]
Application: synthesis (Rhodosporidium diobovatum with its GSH1 and GSH2 genes can be useful for industrial GSH production) [Rhodotorula diobovata]
Names used: glutamate cysteine ligase [Rhodotorula diobovata]; GSH-S [Rhodotorula diobovata]; GSH-S (gene name, UniProt) [Rhodotorula diobovata]; GSH2 [Rhodotorula diobovata]